Pathway: LPS core biosynthesis
Organism: Escherichia coli O18:K1:H7 (strain RS218 / NMEC)

Class: Bacterial outer membrane biogenesis

Member: Phosphoethanolamine transferase EptC, gene eptC, UniProt P0CB40, EC 2.7.-.-
  Location: Cell inner membrane; Multi-pass membrane protein
  Function: Catalyzes the addition of a phosphoethanolamine moiety to the outer membrane lipopolysaccharide core (By similarity). Plays a role in the pathogenesis of E.coli meningitis. Required for invasion of E.coli K1 into brain microvascular endothelial cells (BMEC). Contributes to E.coli traversal across the blood-brain barrier.
Member: Lipopolysaccharide heptosyltransferase 1, gene waaC, UniProt P0DX54, EC 2.4.99.23
  an alpha-Kdo-(2->4)-alpha-Kdo-(2->6)-lipid A + ADP-L-glycero-beta-D-manno-heptose = an L-alpha-D-Hep-(1->5)-[alpha-Kdo-(2->4)]-alpha-Kdo-(2->6)-lipid A + ADP + H(+) [RHEA:74067] PMID:16963083
  alpha-Kdo-(2->4)-alpha-Kdo-(2->6)-lipid A (E. coli) + ADP-L-glycero-beta-D-manno-heptose = L-alpha-D-Hep-(1->5)-[alpha-Kdo-(2->4)]-alpha-Kdo-(2->6)-lipid A (E. coli) + ADP + H(+) [RHEA:28402] PMID:16963083
  Regulation: Inhibited by ADP-L-glycero-beta-D-gluco-2-deoxy-2-fluoro-heptose (ADP-2F-heptose), a non-cleavable analog of the substrate ADP-L-glycero-beta-D-manno-heptose.
  Location: Cell inner membrane; Peripheral membrane protein; Cytoplasmic side
  Evidence for the pathway: experimental (PMID:16963083)
